Relations of Homo sapiens MATK in Comparative Toxicogenomics Database, through Pathway Commons
This database curates links between chemicals and genes. Its gene-to-gene pairs are inferred by rule, often only because both genes are linked to the same chemical, so the cited papers may not show a direct effect.

MATK has its expression controlled by EIF2AK2 [PMID 27718290]; NOG [PMID 27188386]; TNFSF11 [PMID 27718290].
MATK is affected by 17beta-estradiol [PMID 23019147, 31614463]; Arsenic [PMID 18414638]; Arsenic Trioxide [PMID 19128835]; FR900359 [PMID 37730182]; N(alpha)-methyl-L-tryptophan [PMID 31054353]; aflatoxin B1 [PMID 30157460]; all-trans-retinoic acid [PMID 33167477]; aristolochic acid A [PMID 33212167]; benzo[a]pyrene [PMID 27901495]; cadmium dichloride [PMID 12634122]; cisplatin [PMID 20705681]; dichromium trioxide [PMID 12634122]; disodium selenite [PMID 18175754]; dorsomorphin [PMID 27188386]; entinostat [PMID 27188386]; ethylparaben [PMID 37690743]; fonofos [PMID 22847954]; genistein [PMID 23019147]; lead diacetate [PMID 12634122]; lead(0) [PMID 28903495]; p-chloromercuribenzoic acid [PMID 26272509, 27188386]; paclitaxel [PMID 20705681]; parathion [PMID 22847954]; phenylmercury acetate [PMID 26272509, 27188386]; potassium dichromate [PMID 11678601].
MATK is affected by progesterone [PMID 17492661]; sodium arsenite [PMID 12634122, 34032870]; terbufos [PMID 22847954]; testosterone [PMID 33359661]; valproic acid [PMID 25979313, 29154799].